Pathway figure: Wnt signaling pathway, including the canonical pathway, the pathway associated with cell polarity determination (Wnt/PCP), and an increase in intracellular Ca2+ (Wnt/Ca2+), whose genes were significantly regulated in the ZG zone
Paper: Transcriptome Profile of the Rat Adrenal Gland: Parenchymal and Interstitial Cells. Marianna Tyczewska, et al. Int J Mol Sci. 2023 Jun;24(11). PMC10253150, F6
Possible Homo sapiens genes, matched automatically to the figure's text: PORCN, WIF1, NOTUM, CER1, DKK1, DKK2, DKK4, SOST, SFRP4, SFRP2, RYK, ROR2, GPC4, PLCB1, PLCB2, DVL1, NKD1, PLCB3, CXXC4, PLCB4, SENP2, DVL2, DVL3, NKD2, FRAT2, CSNK2A1, CSNK2B, INVS, DAAM2, RHOA, APC, CTNNB1, ROCK2, PPP3CA, PRKCA, CSNK1A1L, CAMK2A, PRKCB, CAMK2B, PPP3CC, PPP3R1, PPP3R2, CAMK2G, MAP3K7, SOX17, NFATC1, NFATC2, TCF7, NFATC3, CTBP1, CTBP2, TCF7L2, MYC, FOSL1, CCND1, JUN, CCND2, PLAU, TCF7L1, LEF1, NLK

Caption: Wnt signaling pathway, including the canonical pathway, the pathway associated with cell polarity determination (Wnt/PCP), and an increase in intracellular Ca2+ (Wnt/Ca2+), whose genes were significantly regulated in the ZG zone. Each gene involved in the pathway is marked with a separate rectangle. If the expression of a particular gene changed, this was marked with the corresponding color in the diagram, as shown in the legend
